Text mining of the figure suggests these Homo sapiens genes: MMP1, MMP11, MMP14, MMP9, MMP2, ECM1, SPARC, SPP1, THBS1, TNC, ITGA1, ITGAV, ITGB3, FN1, LAMA1, LAMA2, LAMA3, ITGB5, ITGA8, CD44, NCAM1, ACTB

Caption: Schematic representation of gene expression regulation of UV treatment with respect to control (A), C-HAM with respect to control (B) and UV-HAM with respect to UV treatment (C). Names in Italic font indicates genes which expression is upregulated (in red), downregulated (in green) and statistically not significant (in black). Modified by KEGG pathway (https://www.genome.jp/dbget-bin/www_bget?pathway:map04512).
Paper: Human Metabolites of Hamaforton™ (Hamamelis virginiana L. Extract) Modulates Fibroblast Extracellular Matrix Components in Response to UV-A Irradiation. Fausta Natella, et al. Front Pharmacol. 2021;12:747638. PMC8719534, F5
Pathway figure: Human Metabolites of Hamaforton™ (Hamamelis virginiana L. Extract) Modulates Fibroblast Extracellular Matrix Components in Response to UV-A Irradiation
